A KEGG ortholog group

## Functional classification
KEGG Orthology (KO) > Brite Hierarchies > Protein families: signaling and cellular processes > Transporters
Transporters > ABC transporters, prokaryotic type > Saccharide, polyol, and lipid transporters > Polygalacturonan/rhamnogalacturonan transporter

Name of this ortholog: polygalacturonan/rhamnogalacturonan transport system substrate-binding protein
KEGG ortholog K25673
Symbol: ytcQ

## Genes in model organisms
Bacillus subtilis subsp. subtilis 168: ytcQ

## Cross-references
COG: COG1653
TC: 3.A.1.1

## References
Ferreira MJ et al. The MsmX ATPase plays a crucial role in pectin mobilization by Bacillus subtilis. PLoS One 12:e0189483 (2017) doi:10.1371/journal.pone.0189483
